MNXR118161: reaction in the MetaNetX namespace

Reaction: N-acetyl-D-galactosamine (MNXM1105933) + ATP (MNXM3) = N-acetyl-D-galactosamine 6-phosphate (MNXM1107574) + H(+) (MNXM1) + ADP (MNXM40333)
Mass and charge balanced.
Compounds:
- N-acetyl-D-galactosamine (MNXM1105933; chebi:28037), C8H15NO6, charge 0, SMILES CC(=O)N[C@H]1C(O)O[C@H](CO)[C@H](O)[C@@H]1O
- ATP (MNXM3; chebi:30616), C10H12N5O13P3, charge -4, SMILES NC1=NC=NC2=C1N=CN2[C@@H]1O[C@H](COP(=O)([O-])OP(=O)([O-])OP(=O)([O-])[O-])[C@@H](O)[C@H]1O
- N-acetyl-D-galactosamine 6-phosphate (MNXM1107574; chebi:71673), C8H14NO9P, charge -2, SMILES CC(=O)N[C@H]1C(O)O[C@H](COP(=O)([O-])[O-])[C@H](O)[C@@H]1O
- H(+) (MNXM1; mnx:PROTON), H, charge 1, SMILES [H+]
- ADP (MNXM40333; chebi:456216), C10H12N5O10P2, charge -3, SMILES NC1=NC=NC2=C1N=CN2[C@@H]1O[C@H](COP(=O)([O-])OP(=O)([O-])[O-])[C@@H](O)[C@H]1O
EC numbers: 2.7.1

The same reaction in each source database:
- MetaCyc RXN-13547: N-acetyl-D-galactosamine + ATP => N-acetyl-D-galactosamine 6-phosphate + ADP + H+
- Rhea 47676: N-acetyl-D-galactosamine + ATP = N-acetyl-D-galactosamine 6-phosphate + ADP + H(+)
- SABIO-RK 14366: ATP + N-Acetyl-D-galactosamine = ADP + N-Acetyl-D-galactosamine 6-phosphate
- ModelSEED rxn43039: ATP + N-acetyl-D-galactosamine = ADP + H+ + N-Acetyl-D-galactosamine 6-phosphate
